MNXR156011: 4,4'-diaponeurosporenoate glycosyltransferase

Reaction: 4,4'-diaponeurosporenoate + D-glucose = Glucosyl-4,4'-diaponeurosporenoate + H2O
Not balanced or not checked.

The same reaction in each source database:
- BiGG DPNSPGT (4,4'-diaponeurosporenoate glycosyltransferase): H2O H2O + Glucosyl-4,4'-diaponeurosporenoate = D-Glucose + H+ + 4,4'-diaponeurosporenoate
